Reaction class: C1a-C1b:*-C6a:C8y-C8y
KEGG reaction class RC01846 (atom-type changes at the reaction centre, the different atoms and the matched atoms)

Substrate-product pairs:
Indole-3-acetate / Skatole
4-Hydroxyphenylacetate / 4-Cresol

Reactions:
Indole-3-acetate <=> Skatole + CO2 (R12303)
4-Hydroxyphenylacetate + H+ <=> 4-Cresol + CO2 (R07312)

Pathways:
Tryptophan metabolism (rn00380)

Orthologs:
indoleacetate decarboxylase [EC:4.1.1.115] (K23384)
